Possible Homo sapiens genes, matched automatically to the figure's text: SMAD2, SMAD3, SMAD4, SMAD6, SMAD9, TGFB2, SMAD7, SMAD5, SMAD1, TGFB1, TGFB3

Caption: In the presence of TAp73 (right panel) and following TGF-β receptor activation by TGF-β, SMAD-dependent pathway is activated, promoting tumor-suppressive functions including BGN secretion, which traps TGF-β within the ECM. In the absence of TAp73 (left panel), the presence/activity of SMADs proteins are limited favoring, after TGF-β stimulation, the induction of the oncogenic SMAD-independent pathway leading to EMT. As a consequence, BGN expression/secretion is reduced, limiting TGF-β trapping within the ECM, which creates a positive loop that reinforce the oncogenic impact of SMAD-independent pathways
Paper: TAp73 loss favors Smad-independent TGF-β signaling that drives EMT in pancreatic ductal adenocarcinoma. A K Thakur, et al. Cell Death Differ. 2016 Aug;23(8):1358-1370. PMC4947667, F7
Pathway figure: In the presence of TAp73 (right panel) and following TGFB receptor activation by TGFB, SMAD-dependent pathway is activated, promoting tumor-suppressive functions including BGN secretion, which traps TGFB within the ECM
